EC 3.5.1.77: N-carbamoyl-D-amino-acid hydrolase (BRENDA) (part 2 of 3)
Reaction: an N-carbamoyl-D-amino acid + H2O = a D-amino acid + NH3 + CO2

Nakai, T.; Hasegawa, T.; Yamashita, E.; Yamamoto, M.; Kumasaka, T.; Ueki, T.; Nanba, H.; Ikenaka, Y.; Takahashi, S.; Sato, M.; Tsukihara, T. Crystal structure of N-carbamyl-D-amino acid amidohydrolase with a novel catalytic framework common to amidohydrolases (2000), Structure, 8, 729-738.
Organisms: Agrobacterium sp., Agrobacterium sp. KNK712
Substrates and products: D-stereospecific hydrolysis can be explained by unfavorable van der Waals contacts with an L-isomer [Agrobacterium sp., Agrobacterium sp. KNK712]
Crystal structure: sitting-drop vapour-diffusion method. Native crystals belong to space group P2(1)2(1)2 with a = 67.84 A, b = 137.83 A, c = 68.39 A. Structure determined to 1.7 A resolution. The enzyme forms a homotetramer and each monomer consists of a variant of the alpha + beta fold. The topology of the enzyme comprises a sandwich of parallel beta sheets surrounded by two layers of alpha helices [Agrobacterium sp.]

Wu, S.; Liu, Y.; Zhao, G.; Wang, J.; Sun, W. Thermostable D-carbamoylase from Sinorhizobium morelens S-5: purification, characterization and gene expression in Escherichia coli (2006), Biochimie, 88, 237-244.
Organisms: Ensifer adhaerens, Ensifer adhaerens S-5
Protein: Q5S260 [Ensifer adhaerens, Ensifer adhaerens S-5]
Substrates and products: strict specificity towards N-carbamoyl-D-amino acids, no activity with N-carbamoyl-L-amino acids [Ensifer adhaerens, Ensifer adhaerens S-5]; N-carbamoyl-D-Ala + H2O -> D-Ala + NH3 + CO2 (13% of activity with N-carbamoyl-D-p-hydroxyphenylglycine) [Ensifer adhaerens, Ensifer adhaerens S-5]; N-carbamoyl-D-Leu + H2O -> D-Leu + NH3 + CO2 (43% of activity with N-carbamoyl-D-p-hydroxyphenylglycine) [Ensifer adhaerens, Ensifer adhaerens S-5]; N-carbamoyl-D-Met + H2O -> D-Met + NH3 + CO2 (48% of activity with N-carbamoyl-D-p-hydroxyphenylglycine) [Ensifer adhaerens]; N-carbamoyl-D-p-hydroxyphenylglycine + H2O -> D-p-hydroxyphenylglycine + NH3 + CO2 [Ensifer adhaerens, Ensifer adhaerens S-5]; N-carbamoyl-D-phenylglycine + H2O -> D-phenylglycine + NH3 + CO2 (58% of activity with N-carbamoyl-D-p-hydroxyphenylglycine) [Ensifer adhaerens, Ensifer adhaerens S-5]
Metals and ions: Ca2+ (2 mM, enhances activity to about 110%) [Ensifer adhaerens]; Fe2+ (2 mM, enhances activity to about 110%) [Ensifer adhaerens]
Inhibitors (-): Ag+ (2 mM, 97.6% inhibition) [Ensifer adhaerens]; Ba2+ (2 mM, 8% inhibition) [Ensifer adhaerens]; Co2+ (2 mM, 67% inhibition) [Ensifer adhaerens]; Cu2+ (2 mM, 98.4% inhibition) [Ensifer adhaerens]; H2O2 (32% loss of activity after treatment with 0.1 mM H2O2 for 30 min, 57% loss of activity after treatment with 0.2 mM H2O2 for 30 min) [Ensifer adhaerens]; Mg2+ (2 mM, 24.6% inhibition) [Ensifer adhaerens]; Mn2+ (2 mM, 58% inhibition) [Ensifer adhaerens]; Sn2+ (2 mM, 46.5% inhibition) [Ensifer adhaerens]; Zn2+ (2 mM, 98% inhibition) [Ensifer adhaerens]
KM: 3.76 mM for N-carbamoyl-D-p-hydroxyphenylglycine (pH 7.0, 40°C) [Ensifer adhaerens]
Specific activity: 9.25 µmol/min/mg (enzyme from Sinorhizobium morelens) [Ensifer adhaerens]; 21.4 µmol/min/mg (enzyme recombinantly expressed in Escherichia coli) [Ensifer adhaerens]
Subunits: tetramer (4 * 38000, SDS-PAGE) [Ensifer adhaerens]; tetramer (4 * 34363, calculated from sequence) [Ensifer adhaerens]
Molecular weight: 34363 Da (4 * 34363, calculated from sequence) [Ensifer adhaerens]; 38000 Da (4 * 38000, SDS-PAGE) [Ensifer adhaerens]; 150000 Da (gel filtration) [Ensifer adhaerens]
pH optimum: 7 [Ensifer adhaerens]
pH range: 6.5-7.5 (pH 6.5: about 90% of maximal activity, pH 7.5: about 95% of maximal activity) [Ensifer adhaerens]
Temperature optimum: 60 °C [Ensifer adhaerens]
Temperature range: 45-65 °C (45°C: about 50% of maximal activity, 65°C: about 75% of maximal activity) [Ensifer adhaerens]
pH stability: 6.5-8.3 (30 min, 30 min, stable) [Ensifer adhaerens]
Thermal stability: 50 °C (pH 7.0, 30 min, stable up to) [Ensifer adhaerens]; 55 °C (pH 7.0, 30 min, 10% loss of activity) [Ensifer adhaerens]; 60 °C (pH 7.0, 30 min, about 50% loss of activity) [Ensifer adhaerens]; 65 °C (pH 7.0, 30 min, about 90% of maximal activity) [Ensifer adhaerens]
Oxidation stability: high oxidative stability [Ensifer adhaerens]
Cloning: expression in Escherichia coli [Ensifer adhaerens]
Purification: recombinant enzyme [Ensifer adhaerens]

Chiu, W.C.; You, J.Y.; Liu, J.S.; Hsu, S.K.; Hsu, W.H.; Shih, C.H.; Hwang, J.K.; Wang, W.C. Structure-stability-activity relationship in covalently cross-linked N-carbamoyl D-amino acid amidohydrolase and N-acylamino acid racemase (2006), J. Mol. Biol., 359, 741-753.
Organisms: Agrobacterium tumefaciens
Substrates and products: N-carbamoyl-D-p-hydroxyphenylglycine + H2O -> D-p-hydroxyphenylglycine + NH3 + CO2
KM: 1.08 mM for N-carbamoyl-D-p-hydroxyphenylglycine (55°C, pH 7.0, mutant enzyme A302C); 1.12 mM for N-carbamoyl-D-p-hydroxyphenylglycine (37°C, pH 7.0, mutant enzyme A302C); 1.14 mM for N-carbamoyl-D-p-hydroxyphenylglycine (55°C, pH 7.0, mutant enzyme P295C/F304C); 1.14 mM for N-carbamoyl-D-p-hydroxyphenylglycine (65°C, pH 7.0, mutant enzyme A302C); 1.16 mM for N-carbamoyl-D-p-hydroxyphenylglycine (65°C, pH 7.0, mutant enzyme P295C/F304C); 1.22 mM for N-carbamoyl-D-p-hydroxyphenylglycine (37°C, pH 7.0, mutant enzyme P295C/F304C); 1.24 mM for N-carbamoyl-D-p-hydroxyphenylglycine (55°C, pH 7.0, wild-type enzyme); 1.32 mM for N-carbamoyl-D-p-hydroxyphenylglycine (37°C, pH 7.0, wild-type enzyme); 1.47 mM for N-carbamoyl-D-p-hydroxyphenylglycine (65°C, pH 7.0, wild-type enzyme)
kcat: 0.03-0.55 s-1 for N-carbamoyl-D-p-hydroxyphenylglycine (65°C, pH 7.0, wild-type enzyme); 0.031-0.51 s-1 for N-carbamoyl-D-p-hydroxyphenylglycine (37°C, pH 7.0, mutant enzyme A302C); 0.52 s-1 for N-carbamoyl-D-p-hydroxyphenylglycine (65°C, pH 7.0, mutant enzyme P295C/F304C); 1.1 s-1 for N-carbamoyl-D-p-hydroxyphenylglycine (55°C, pH 7.0, mutant enzyme A302C); 2-8 s-1 for N-carbamoyl-D-p-hydroxyphenylglycine (65°C, pH 7.0, mutant enzyme A302C); 6.93 s-1 for N-carbamoyl-D-p-hydroxyphenylglycine (65°C, pH 7.0, wild-type enzyme); 7.73 s-1 for N-carbamoyl-D-p-hydroxyphenylglycine (37°C, pH 7.0, mutant enzyme A302C); 7.88 s-1 for N-carbamoyl-D-p-hydroxyphenylglycine (37°C, pH 7.0, wild-type enzyme); 7.97 s-1 for N-carbamoyl-D-p-hydroxyphenylglycine (37°C, pH 7.0, mutant enzyme P295C/F304C); 13.71 s-1 for N-carbamoyl-D-p-hydroxyphenylglycine (65°C, pH 7.0, mutant enzyme P295C/F304C); 14.88 s-1 for N-carbamoyl-D-p-hydroxyphenylglycine (55°C, pH 7.0, wild-type enzyme); 15.25 s-1 for N-carbamoyl-D-p-hydroxyphenylglycine (55°C, pH 7.0, mutant enzyme P295C/F304C); 19.08 s-1 for N-carbamoyl-D-p-hydroxyphenylglycine (55°C, pH 7.0, mutant enzyme A302C); 22.47 s-1 for N-carbamoyl-D-p-hydroxyphenylglycine (65°C, pH 7.0, mutant enzyme A302C)
Variants: A222C (crystal structure is nearly identical to wild-type enzyme, half-life at 50°C is 1.1fold higher than that of wild-type enzyme); A302C (crystal structure is nearly identical to wild-type enzyme, 123.9% of wild-type activity, temperature-optimum is 10°C higher than that of wild-type enzyme, half-life at 50°C is 2.5fold higher than that of wild-type enzyme, 4.2fold increase in kcat/Km at 65°C, 1.5fold increase at 55°C and 1.15fold increase at 37°C); P178C (half-life at 50°C is nearly identical to wild-type enzyme); P295C/F304C (107.3% of wild-type activity, temperature-optimum is 5°C higher than that of wild-type enzyme, half-life at 50°C is 2fold higher than that of wild-type enzyme. 2.5fold increase in kcat/Km at 65°C, 1.1fold increase at 55°C and at 37°C)
Temperature optimum: 55 °C (wild-type enzyme); 60 °C (mutant enzyme P295C/F304C); 65 °C (mutant enzyme A302C)
Thermal stability: 50 °C (half-life: 8.1 h (wild-type enzyme), 20.4 h (mutant enzyme P295C/F304C), 16.2 h (mutant enzyme P295C/F304C), 8 h (mutant enzyme P178C), 9.0 h (mutant enzyme A222C)); 63 °C (63.1°C, 20 min, 50% loss of activity, wild-type enzyme); 63 °C (63.5°C, 20 min, 50% loss of activity, mutant enzyme A222C); 64 °C (63.6°C, 20 min, 50% loss of activity, mutant enzyme P178C); 65 °C (64.8°C, 20 min, 50% loss of activity, mutant enzyme P295C/F304C); 68 °C (Tm-value of mutant enzyme P178C: 68.3°C, Tm-value of mutant enzyme A222C: 67.8°C); 69 °C (Tm-value of wild-type enzyme: 68.6°C); 71 °C (20 min, 50% loss of activity, mutant enzyme A302C); 72 °C (Tm-value of mutant enzyme P295C/F304C: 72.3°C); 77 °C (Tm-value of mutant enzyme A302C: 77.4°C)
Crystal structure: hanging drop vapour diffusion method using protein solutions containing 15 mg/ml protein with precipitating solution at room temperature. A222C and A302C mutants are initially grown as micro-crystals with the precipitating condition of 1.2 M lithium sulfate and 0.1 M Hepes buffer (pH 7.0). A micro-seeding method is then applied to obtain large single crystals. For P95C/F304C and P178C, no crystals are obtained. Crystals structures of D-NCase mutants, A302C and A222C
Names used: D-NCAase; N-carbamoyl D-amino acid amidohydrolase

Nozaki, H.; Kira, I.; Watanabe, K.; Yokozeki, K. Purification and properties of D-hydantoin hydrolase and N-carbamoyl-D-amino acid amidohydrolase from Flavobacterium sp. AJ11199 and Pasteurella sp. AJ11221 (2005), J. Mol. Catal. B, 32, 205-211.
Organisms: Flavobacterium sp., Flavobacterium sp. AJ11199, Pasteurella sp., Pasteurella sp. AJ11221
Protein: AJ11199 [Flavobacterium sp., Flavobacterium sp. AJ11199]; AJ11221 [Pasteurella sp., Pasteurella sp. AJ11221]
Application: synthesis (combination of D-hydantoin hydrolase and N-carbamoyl-D-amino acid amidohydrolase is applicable for the production of various D-amino acids) [Flavobacterium sp., Pasteurella sp.]
Names used: DCHase [Flavobacterium sp., Pasteurella sp.]; N-carbamoyl-D-amino acid amidohydrolase [Flavobacterium sp., Pasteurella sp.]

Nozaki, H.; Takenaka, Y.; Kira, I.; Watanabe, K.; Yokozeki, K. D-Amino acid production by E. coli co-expressed three genes encoding hydantoin racemase, D-hydantoinase and N-carbamoyl-D-amino acid amidohydrolase (2005), J. Mol. Catal. B, 32, 213-218.
Organisms: Escherichia coli
Application: synthesis (D-amino acid production by Escherichia coli coexpressing three genes encoding hydantoin racemase, D-hydantoinase and N-carbamoyl-D-amino acid amidohydrolase. Efficient conversion of D-Phe, D-Tyr, D-Trp, O-benzyl-D-Ser, D-Val, D-norvaline, D-Leu and D-norleucine from the DL-5-monosubstituted hydantoin compounds)
Names used: DCHase; N-carbamoyl-D-amino acid amidohydrolase

Park, H.; Oh, K.; Kim, H. Improving the functional expression of N-carbamoylase by directed evolution using the green fluorescent protein fusion reporter system (2004), Methods Enzymol., 388, 187-195.
Organisms: Agrobacterium tumefaciens, Agrobacterium tumefaciens NRRL B11291
Protein: NRRL B11291 [Agrobacterium tumefaciens, Agrobacterium tumefaciens NRRL B11291]
Substrates and products: N-carbamoyl-D-hydroxyphenylglycine + H2O -> D-hydroxyphenylglycine + NH3 + CO2 [Agrobacterium tumefaciens, Agrobacterium tumefaciens NRRL B11291]
Variants: T262A (1.5fold increased activity, improvement in expression levels, mutation results in a significant improvement in both oxidative stability and thermostability, increases stability of N-carbamoylase in vivo, thereby preventing it from degradation by cellular proteases) [Agrobacterium tumefaciens]; V40A (2fold increased activity, improvement in expression levels, mutation mainly gives rise to the increase in oxidative stability rather than thermostability) [Agrobacterium tumefaciens]

Chen, H.; Lin, K.; Lu, C. Refolding and activation of recombinant N-carbamoyl-D-amino acid amidohydrolase from Escherichia coli inclusion bodies (2005), Process Biochem., 40, 2135-2141.
Organisms: Agrobacterium tumefaciens, Escherichia coli
Purification: denatured recombinant enzyme [Agrobacterium tumefaciens]
Renaturation: refolding of purified denatured DCaseH is best yielded at 50% glycerol for 3 days with a 20% renaturation yield. Approximately 38% of the native secondary structure is reformed. The refolding with the addition of glycerol partially recovers both the activity and the native-like secondary structure of the denatured enzyme [Agrobacterium tumefaciens]
Names used: N-carbamoyl-D-amino acid amidohydrolase [Agrobacterium tumefaciens]
Organism: plasmid cloned in [Escherichia coli]

Jiang, S.; Li, C.; Zhang, W.; Cai, Y.; Yang, Y.; Yang, S.; Jiang, W. Directed evolution and structural analysis of N-carbamoyl-D-amino acid amidohydrolase provide insights into recombinant protein solubility in Escherichia coli (2007), Biochem. J., 402, 429-437.
Organisms: Ralstonia pickettii
Substrates and products: N-carbamoyl-D-p-hydroxyphenylglycine + H2O -> D-p-hydroxyphenylglycine + NH3 + CO2
KM: 0.8 mM for N-carbamoyl-D-p-hydroxyphenylglycine (mutant enzyme A18T/Y30N/K34E); 0.82 mM for N-carbamoyl-D-p-hydroxyphenylglycine (wild-type enzyme)
kcat: 5.4 s-1 for N-carbamoyl-D-p-hydroxyphenylglycine (wild-type enzyme); 5.9 s-1 for N-carbamoyl-D-p-hydroxyphenylglycine (mutant enzyme A18T/Y30N/K34E)
Variants: A18T/Y30N/K34E (kinetic properties and thermodynamic parameters of the mutant enzyme are identical with those of the wild-type enzyme. More than 80% improve in solubility compared to wild-type enzyme); K34D (mutant has higher solubility than wild-type enzyme); K34E (mutant has higher solubility than wild-type enzyme)
Cloning: mutant A18T/Y30N/K34E is overexpressed in Escherichia coli and up to 80% of it is soluble
Purification: recombinant mutant A18T/Y30N/K34E
Application: synthesis (important enzyme involved in semi-synthesis of beta-lactam antibiotics in industry)
Names used: Dcase

Yu, H.; Li, J.; Zhang, D.; Yang, Y.; Jiang, W.; Yang, S. Improving the thermostability of N-carbamyl-D-amino acid amidohydrolase by error-prone PCR (2009), Appl. Microbiol. Biotechnol., 82, 279-285.
Organisms: Ralstonia pickettii
Substrates and products: N-carbamoyl-D-p-hydroxyphenylglycine + H2O -> D-p-hydroxyphenylglycine + NH3 + CO2 (activity assay)
Variants: A164T (mutant, screening for thermostable enzyme); A36E (mutant, screening for thermostable enzyme); A36V (mutant, screening for thermostable enzyme); H248Q (mutant, screening for thermostable enzyme); H58Y (mutant, screening for thermostable enzyme); Q12A (saturation mutagenesis at position Gln12, thermostability 13.3%, wild-type 12.3%, incubation at various temperatures, residual activity is calculated relative to the activity of the non-heat treated enzyme); Q12C (saturation mutagenesis at position Gln12, thermostability 9.3%, wild-type 12.3%, incubation at various temperatures, residual activity is calculated relative to the activity of the non-heat treated enzyme); Q12D (saturation mutagenesis at position Gln12, thermostability 8.9%, wild-type 12.3%, incubation at various temperatures, residual activity is calculated relative to the activity of the non-heat treated enzyme); Q12E (saturation mutagenesis at position Gln12, thermostability 9.5%, wild-type 12.3%, incubation at various temperatures, residual activity is calculated relative to the activity of the non-heat treated enzyme); Q12F (saturation mutagenesis at position Gln12, thermostability 14.3%, wild-type 12.3%, incubation at various temperatures, residual activity is calculated relative to the activity of the non-heat treated enzyme); Q12G (saturation mutagenesis at position Gln12, thermostability 20.5%, wild-type 12.3%, incubation at various temperatures, residual activity is calculated relative to the activity of the non-heat treated enzyme); Q12H (saturation mutagenesis at position Gln12, thermostability 12.8%, wild-type 12.3%, incubation at various temperatures, residual activity is calculated relative to the activity of the non-heat treated enzyme); Q12I (saturation mutagenesis at position Gln12, thermostability 14.5%, wild-type 12.3%, incubation at various temperatures, residual activity is calculated relative to the activity of the non-heat treated enzyme); Q12K (saturation mutagenesis at position Gln12, thermostability 11.0%, wild-type 12.3%, incubation at various temperatures, residual activity is calculated relative to the activity of the non-heat treated enzyme); Q12L (mutant, screening for thermostable enzyme); Q12L (saturation mutagenesis at position Gln12, thermostability 47.2%, wild-type 12.3%, incubation at various temperatures, residual activity is calculated relative to the activity of the non-heat treated enzyme); Q12M (saturation mutagenesis at position Gln12, thermostability 9.2%, wild-type 12.3%, incubation at various temperatures, residual activity is calculated relative to the activity of the non-heat treated enzyme); Q12N (saturation mutagenesis at position Gln12, thermostability 15.5%, wild-type 12.3%, incubation at various temperatures, residual activity is calculated relative to the activity of the non-heat treated enzyme); Q12P (saturation mutagenesis at position Gln12, thermostability 12.0%, wild-type 12.3%, incubation at various temperatures, residual activity is calculated relative to the activity of the non-heat treated enzyme); Q12R (saturation mutagenesis at position Gln12, thermostability 9.2%, wild-type 12.3%, incubation at various temperatures, residual activity is calculated relative to the activity of the non-heat treated enzyme); Q12S (saturation mutagenesis at position Gln12, thermostability 12.0%, wild-type 12.3%, incubation at various temperatures, residual activity is calculated relative to the activity of the non-heat treated enzyme); Q12T (saturation mutagenesis at position Gln12, thermostability 14.8%, wild-type 12.3%, incubation at various temperatures, residual activity is calculated relative to the activity of the non-heat treated enzyme); Q12V (saturation mutagenesis at position Gln12, thermostability 20.3%, wild-type 12.3%, incubation at various temperatures, residual activity is calculated relative to the activity of the non-heat treated enzyme); Q12W (saturation mutagenesis at position Gln12, thermostability 16.5%, wild-type 12.3%, incubation at various temperatures, residual activity is calculated relative to the activity of the non-heat treated enzyme)
Variants: Q12Y (saturation mutagenesis at position Gln12, thermostability 11.9%, wild-type 12.3%, incubation at various temperatures, residual activity is calculated relative to the activity of the non-heat treated enzyme); T262A (mutant, screening for thermostable enzyme); T263A (saturation mutagenesis at position Thr263, thermostability 8.6%, wild-type 12.3%, incubation at various temperatures, residual activity is calculated relative to the activity of the non-heat treated enzyme); T263C (saturation mutagenesis at position Thr263, thermostability 13.2%, wild-type 12.3%, incubation at various temperatures, residual activity is calculated relative to the activity of the non-heat treated enzyme); T263D (saturation mutagenesis at position Thr263, thermostability 10.3%, wild-type 12.3%, incubation at various temperatures, residual activity is calculated relative to the activity of the non-heat treated enzyme); T263E (saturation mutagenesis at position Thr263, thermostability 12.5%, wild-type 12.3%, incubation at various temperatures, residual activity is calculated relative to the activity of the non-heat treated enzyme); T263F (saturation mutagenesis at position Thr263, thermostability 13.0%, wild-type 12.3%, incubation at various temperatures, residual activity is calculated relative to the activity of the non-heat treated enzyme); T263G (saturation mutagenesis at position Thr263, thermostability 15.7%, wild-type 12.3%, incubation at various temperatures, residual activity is calculated relative to the activity of the non-heat treated enzyme); T263H (saturation mutagenesis at position Thr263, thermostability 15.0%, wild-type 12.3%, incubation at various temperatures, residual activity is calculated relative to the activity of the non-heat treated enzyme); T263I (saturation mutagenesis at position Thr263, thermostability 14.7%, wild-type 12.3%, incubation at various temperatures, residual activity is calculated relative to the activity of the non-heat treated enzyme); T263K (saturation mutagenesis at position Thr263, thermostability 11.8%, wild-type 12.3%, incubation at various temperatures, residual activity is calculated relative to the activity of the non-heat treated enzyme); T263L (saturation mutagenesis at position Thr263, thermostability 10.4%, wild-type 12.3%, incubation at various temperatures, residual activity is calculated relative to the activity of the non-heat treated enzyme); T263M (saturation mutagenesis at position Thr263, thermostability 23.0%, wild-type 12.3%, incubation at various temperatures, residual activity is calculated relative to the activity of the non-heat treated enzyme); T263N (saturation mutagenesis at position Thr263, thermostability 14.7%, wild-type 12.3%, incubation at various temperatures, residual activity is calculated relative to the activity of the non-heat treated enzyme); T263P (saturation mutagenesis at position Thr263, thermostability 14.6%, wild-type 12.3%, incubation at various temperatures, residual activity is calculated relative to the activity of the non-heat treated enzyme); T263Q (saturation mutagenesis at position Thr263, thermostability 10.7%, wild-type 12.3%, incubation at various temperatures, residual activity is calculated relative to the activity of the non-heat treated enzyme); T263R (saturation mutagenesis at position Thr263, thermostability 9.6%, wild-type 12.3%, incubation at various temperatures, residual activity is calculated relative to the activity of the non-heat treated enzyme); T263S (mutant, screening for thermostable enzyme); T263S (saturation mutagenesis at position Thr263, thermostability 25.0%, wild-type 12.3%, incubation at various temperatures, residual activity is calculated relative to the activity of the non-heat treated enzyme); T263V (saturation mutagenesis at position Thr263, thermostability 8.7%, wild-type 12.3%, incubation at various temperatures, residual activity is calculated relative to the activity of the non-heat treated enzyme); T263W (saturation mutagenesis at position Thr263, thermostability 9.5%, wild-type 12.3%, incubation at various temperatures, residual activity is calculated relative to the activity of the non-heat treated enzyme)
Variants: T263Y (saturation mutagenesis at position Thr263, thermostability 12.0%, wild-type 12.3%, incubation at various temperatures, residual activity is calculated relative to the activity of the non-heat treated enzyme); V237A (mutant, screening for thermostable enzyme)
pH optimum: 8 (activity assay)
Temperature optimum: 40 °C (activity assay)
Cloning: into the vector pET28b, a mutagenesis library is created
Application: biotechnology (the isolated DCase enzyme, with improved thermostability and solubility, is expected to be used in the development of a fully enzymatic process for the industrial production of D-amino acids)
Names used: Dcase; N-Carbamyl-D-amino acid amidohydrolase

Chiang, C.J.; Chern, J.T.; Wang, J.Y.; Chao, Y.P. Facile immobilization of evolved agrobacterium radiobacter carbamoylase with high thermal and oxidative stability (2008), J. Agric. Food Chem., 56, 6348-6354.
Organisms: Agrobacterium tumefaciens
Substrates and products: N-carbamoyl-D-p-hydroxyphenylglycine + H2O -> D-p-hydroxyphenylglycine + NH3 + CO2
Variants: G75S/V237A (mutant, thermal stability 55.6%, wild-type 3.0%, oxidative stability 42.8%, wild-type 5.0%); I286V/F287A (mutant, thermal stability 4.5%, wild-type 3.0%, oxidative stability 4.8%, wild-type 5.0%); V237A/C279S (mutant, thermal stability 22.4%, wild-type 3.0%, oxidative stability 31.2%, wild-type 5.0%); V40A/G75S/V237A (mutant, thermal stability 68.4%, wild-type 3.0%, oxidative stability 80.3%, wild-type 5.0%); V40A/G75S/V237A/I286V/F287A (mutant, thermal stability 72.3%, wild-type 3.0%, oxidative stability 83.1%, wild-type 5.0%)
pH optimum: 7
pH range: 6-9 (relative enzyme activity 80-30%, pH 7.0 100%)
Temperature optimum: 70 °C
Temperature range: 35-80 °C (relative enzyme activity 30-25%, 70°C 100%)
Cloning: the plasmids pET20bl and pET-Chi are used for expression of the protein in Escherichia coli cells
Purification: using metal affinity resins, immobilization on chitin beads
Application: biotechnology (immobilization of the evolved carbamoylase offers a promising way for the efficient production of D-hydroxyphenylglycine from D-L-hydroxyphenylhydantoin)
Names used: carbamoylase; N-carbamoyl-D-amino acid amidohydrolase

Zhang, D.; Zhu, F.; Fan, W.; Tao, R.; Yu, H.; Yang, Y.; Jiang, W.; Yang, S. Gradually accumulating beneficial mutations to improve the thermostability of N-carbamoyl-D-amino acid amidohydrolase by step-wise evolution (2011), Appl. Microbiol. Biotechnol., 90, 1361-1371.
Organisms: Ralstonia pickettii, Ralstonia pickettii CGMCC1596
Natural substrates and products: N-carbamoyl-D-p-hydroxyphenylglycine + H2O -> D-p-hydroxyphenylglycine + NH3 + CO2 [Ralstonia pickettii, Ralstonia pickettii CGMCC1596]
KM: 1 mM for N-carbamoyl-D-p-hydroxyphenylglycine (mutant enzyme Q12L/Q23L/Q207E/N242G/H248Q/T262A/T263S/E266D/T271I/A273P, in 100 mM potassium phosphate buffer (pH 7.0), at 40°C) [Ralstonia pickettii]; 1.2 mM for N-carbamoyl-D-p-hydroxyphenylglycine (CDase-M3, in 100 mM potassium phosphate buffer (pH 7.0), at 40°C) [Ralstonia pickettii]
kcat: 6.8 s-1 for N-carbamoyl-D-p-hydroxyphenylglycine (mutant enzyme Q12L/Q23L/Q207E/N242G/H248Q/T262A/T263S/E266D/T271I/A273P, in 100 mM potassium phosphate buffer (pH 7.0), at 40°C) [Ralstonia pickettii]; 7 s-1 for N-carbamoyl-D-p-hydroxyphenylglycine (CDase-M3, in 100 mM potassium phosphate buffer (pH 7.0), at 40°C) [Ralstonia pickettii]
kcat/KM: 5.8 mM-1 s-1 for N-carbamoyl-D-p-hydroxyphenylglycine (CDase-M3, in 100 mM potassium phosphate buffer (pH 7.0), at 40°C) [Ralstonia pickettii]; 6.8 mM-1 s-1 for N-carbamoyl-D-p-hydroxyphenylglycine (mutant enzyme Q12L/Q23L/Q207E/N242G/H248Q/T262A/T263S/E266D/T271I/A273P, in 100 mM potassium phosphate buffer (pH 7.0), at 40°C) [Ralstonia pickettii]
Variants: H248Q/T262A (the mutant displays a T50 value of 65°C and a DELTAT50 enhancement of 8°C compared with CDase-M3 (T50 is defined as the temperature at which heat treatment for 15 min reduces the initial activity by 50%)) [Ralstonia pickettii]; Q12L (the mutant displays a T50 value of 63°C and a DELTAT50 enhancement of 6°C compared with CDase-M3 (T50 is defined as the temperature at which heat treatment for 15 min reduces the initial activity by 50%)) [Ralstonia pickettii]; Q12L/Q23L/H248Q/T262A/T263S (the mutant exhibits an increase of 10°C in thermostability compared with the parental enzyme M3) [Ralstonia pickettii]; Q12L/Q23L/H248Q/T262A/T263S/A273K (the mutant displays a T50 value of 69°C and a DELTAT50 enhancement of 12°C compared with CDase-M3 (T50 is defined as the temperature at which heat treatment for 15 min reduces the initial activity by 50%)) [Ralstonia pickettii]; Q12L/Q23L/H248Q/T262A/T263S/E266D (the mutant displays a T50 value of 68°C and a DELTAT50 enhancement of 11°C compared with CDase-M3 (T50 is defined as the temperature at which heat treatment for 15 min reduces the initial activity by 50%)) [Ralstonia pickettii]; Q12L/Q23L/H248Q/T262A/T263S/M31L (the mutant displays a T50 value of 68°C and a DELTAT50 enhancement of 11°C compared with CDase-M3 (T50 is defined as the temperature at which heat treatment for 15 min reduces the initial activity by 50%)) [Ralstonia pickettii]; Q12L/Q23L/H248Q/T262A/T263S/M31L/N242G (the mutant displays a T50 value of 71°C and a DELTAT50 enhancement of 14°C compared with CDase-M3 (T50 is defined as the temperature at which heat treatment for 15 min reduces the initial activity by 50%)) [Ralstonia pickettii]; Q12L/Q23L/H248Q/T262A/T263S/M31L/Q207E (the mutant displays a T50 value of 71°C and a DELTAT50 enhancement of 14°C compared with CDase-M3 (T50 is defined as the temperature at which heat treatment for 15 min reduces the initial activity by 50%)) [Ralstonia pickettii]; Q12L/Q23L/H248Q/T262A/T263S/N242G (the mutant displays a T50 value of 69°C and a DELTAT50 enhancement of 12°C compared with CDase-M3 (T50 is defined as the temperature at which heat treatment for 15 min reduces the initial activity by 50%)) [Ralstonia pickettii]; Q12L/Q23L/H248Q/T262A/T263S/N242G/A273P (the mutant displays a T50 value of 71°C and a DELTAT50 enhancement of 14°C compared with CDase-M3 (T50 is defined as the temperature at which heat treatment for 15 min reduces the initial activity by 50%)) [Ralstonia pickettii]; Q12L/Q23L/H248Q/T262A/T263S/N242G/T271I/A273P (the mutant displays a T50 value of 72°C and a DELTAT50 enhancement of 15°C compared with CDase-M3 (T50 is defined as the temperature at which heat treatment for 15 min reduces the initial activity by 50%)) [Ralstonia pickettii]; Q12L/Q23L/H248Q/T262A/T263S/N93Y (the mutant displays a T50 value of 68°C and a DELTAT50 enhancement of 11°C compared with CDase-M3 (T50 is defined as the temperature at which heat treatment for 15 min reduces the initial activity by 50%)) [Ralstonia pickettii]; Q12L/Q23L/H248Q/T262A/T263S/Q207E (the mutant displays a T50 value of 68°C and a DELTAT50 enhancement of 11°C compared with CDase-M3 (T50 is defined as the temperature at which heat treatment for 15 min reduces the initial activity by 50%)) [Ralstonia pickettii]; Q12L/Q23L/H248Q/T262A/T263S/Q207E/N242G (the mutant displays a T50 value of 71°C and a DELTAT50 enhancement of 14°C compared with CDase-M3 (T50 is defined as the temperature at which heat treatment for 15 min reduces the initial activity by 50%)) [Ralstonia pickettii]; Q12L/Q23L/H248Q/T262A/T263S/T271I (the mutant displays a T50 value of 69°C and a DELTAT50 enhancement of 12°C compared with CDase-M3 (T50 is defined as the temperature at which heat treatment for 15 min reduces the initial activity by 50%)) [Ralstonia pickettii]; Q12L/Q23L/H248Q/T262A/T263S/T271I/A273K (the mutant displays a T50 value of 71°C and a DELTAT50 enhancement of 14°C compared with CDase-M3 (T50 is defined as the temperature at which heat treatment for 15 min reduces the initial activity by 50%)) [Ralstonia pickettii]
Variants: Q12L/Q23L/Q207E/N242G/H248Q/T262A/T263S/E266D/T271I/A273P (the mutant displays a T50 value of 73°C and a DELTAT50 enhancement of 16°C compared with CDase-M3 (T50 is defined as the temperature at which heat treatment for 15 min reduces the initial activity by 50%). The mutant retains over 50% of its initial activity after heat treatment at 57°C for at least 100 min) [Ralstonia pickettii]
Thermal stability: 57 °C (the activity of CDase-M3 is almost completely lost after heat treatment for 60 min at 57°C) [Ralstonia pickettii]
Names used: DCase-M3 [Ralstonia pickettii]; N-carbamoyl-D-amino acid amidohydrolase [Ralstonia pickettii]

Liu, Y.; Xu, G.; Han, R.; Dong, J.; Ni, Y. Identification of D-carbamoylase for biocatalytic cascade synthesis of D-tryptophan featuring high enantioselectivity (2018), Biores. Technol., 249, 720-728 .
Organisms: Arthrobacter crystallopoietes, Arthrobacter crystallopoietes CGMCC1.1926
Protein: Q84FR7 [Arthrobacter crystallopoietes, Arthrobacter crystallopoietes CGMCC1.1926]
Natural substrates and products: N-carbamoyl-D-amino acid + H2O -> D-amino acid + NH3 + CO2 [Arthrobacter crystallopoietes, Arthrobacter crystallopoietes CGMCC1.1926]
Substrates and products: the enantioselective D-carbamoylase (AcHyuC) from Arthrobacter crystallopoietes is much more compatible with hydantoinase process than other reported D-N-carbamoylases. AcHyuC has a substrate preference for aromatic carbamoyl-compounds. No activity with N-carbamoyl-DL-2-chlorophenylglycine, N-carbamoyl-DL-methionine, N-carbamoyl-DL-leucine, and N-carbamoyl-DL-isoleucine [Arthrobacter crystallopoietes, Arthrobacter crystallopoietes CGMCC1.1926]; N-carbamoyl-D-phenylalanine + H2O -> D-phenylalanine + NH3 + CO2 (N-carbamoyl-DL-phenylalanine is used as substrate, enantiospecific reaction) [Arthrobacter crystallopoietes, Arthrobacter crystallopoietes CGMCC1.1926]; N-carbamoyl-D-phenylglycine + H2O -> D-phenylglycine + NH3 + CO2 (N-carbamoyl-DL-phenylglycine is used as substrate, enantiospecific reaction) [Arthrobacter crystallopoietes, Arthrobacter crystallopoietes CGMCC1.1926]; N-carbamoyl-D-tryptophan + H2O -> D-tryptophan + NH3 + CO2 (N-carbamoyl-DL-tryptophan is used as substrate, enantiospecific reaction) [Arthrobacter crystallopoietes, Arthrobacter crystallopoietes CGMCC1.1926]
Metals and ions: Ca2+ (slight activation) [Arthrobacter crystallopoietes]; EDTA (slight activation) [Arthrobacter crystallopoietes]; Mn2+ (slight activation) [Arthrobacter crystallopoietes]; poor effect by Mg2+, Zn2+, and Fe2+ [Arthrobacter crystallopoietes]
Inhibitors (-): Ca2+ (strong inhibition) [Arthrobacter crystallopoietes]; Cu2+ (strong inhibition) [Arthrobacter crystallopoietes]; Ni2+ (slight inhibition) [Arthrobacter crystallopoietes]
Specific activity: 0.84 µmol/min/mg (purified recombinant His-tagged enzyme, pH 8.0, 30°C, substrate N-carbamoyl-D-tryptophan) [Arthrobacter crystallopoietes]
Function: the catalytic triad of AcHyuC is presumed to be formed by Glu46, Lys126, and Cys171 [Arthrobacter crystallopoietes]
Variants: a dynamic kinetic resolution (DKR) cascade is developed by combining Arthrobacter crystallopoietes D-carbamoylase AcHyuC with hydantoin racemase from Arthrobacter aurescens (AaHyuA) and D-hydantoinase from Agrobacterium tumefaciens (AtHyuH) for enantioselective resolution of L-indolylmethylhydantoin into D-Trp. Optimization of substrate/enzyme loadings in DKR cascade. Development and evaluation of the cascade system, overview. Inhibitory effect of detergents [Arthrobacter crystallopoietes]
Subunits: x * 38280, sequence calculation, x * 39000, recombinant His-tagged enzyme, SDS-PAGE [Arthrobacter crystallopoietes]
pH optimum: 8 (dynamic kinetic resolution (DKR) cascade, assay at) [Arthrobacter crystallopoietes]; 8.5 (D-carbamoylase AcHyuC alone) [Arthrobacter crystallopoietes]
Temperature optimum: 30 °C (assay at) [Arthrobacter crystallopoietes]
Thermal stability: 30 °C (purified recombinant His-tagged enzyme, half-life is about 15 h) [Arthrobacter crystallopoietes]; 40 °C (purified recombinant His-tagged enzyme, half-life is below 30 min, inactivation after about 7 h) [Arthrobacter crystallopoietes]; 50 °C (purified recombinant His-tagged enzyme, inactivation within 1 h) [Arthrobacter crystallopoietes]; 100 °C (purified recombinant His-tagged enzyme, 10 min, inactivation) [Arthrobacter crystallopoietes]
Cloning: gene hyuD, sequence comparisons and phylogenetic tree, recombinant, mostly soluble His-tagged enzyme overexpression in Escherichia coli strain BL21(DE3) [Arthrobacter crystallopoietes]
Purification: recombinant His-tagged enzyme from Escherichia coli strain BL21(DE3) [Arthrobacter crystallopoietes]
Application: synthesis (D-carbamoylase is used for biocatalytic cascade synthesis of D-tryptophan featuring high enantioselectivity) [Arthrobacter crystallopoietes]
Names used: AcHyuC [Arthrobacter crystallopoietes]; D-carbamoylase [Arthrobacter crystallopoietes]; D-N-carbamoylase [Arthrobacter crystallopoietes]; hyuD [Arthrobacter crystallopoietes]